LINC00887 (Homo sapiens): relations recorded in Comparative Toxicogenomics Database

LINC00887 is affected by BKM120 [PMID 36139627]; O-methyleugenol [PMID 32234424]; benzo[a]pyrene [PMID 27901495, 32234424]; butanal [PMID 26079696]; fulvestrant [PMID 31601247]; propofol [PMID 35238236]; sotorasib [PMID 36139627]; trametinib [PMID 36139627]; triclosan [PMID 30510588]; valproic acid [PMID 29154799].